Modulation of PGE2 by pathogenic bacteria
PGE2 suppression of innate immunity during mucosal bacterial infection. Mallory Agard, et al. Front Cell Infect Microbiol. 2013;3:45. PMC3748320, F1

Modulation of PGE2 by pathogenic bacteria. PGE2synthesis is initiated by the release of AA from the lipid cell membrane by the enzyme cPLA2. Either COX-1 (constitutively expressed) or COX-2 (inducible) can utilize AA as a substrate to produce the precursor PGH2. PGH2 is converted to biologically active PGE2 by means of the enzyme PGE2 synthase. PGE2 can then readily signal through one of four EP, denoted EP1, EP2, EP3, and EP4. Various pathogens influence PGE2 production and signaling along different steps of this pathway. Green arrows indicate activation of COX-2 or PGES, while red lines indicate inhibition of COX-2 or PGES by select pathogens. Blue lines indicate a potential role for EP signaling in pathogen survival.

Possible Homo sapiens genes, matched automatically to the figure's text: PTGER3, KAT5, PTGER4, PTGER1
